# Modulator of drug activity B (mdaB, b3028, UniProt P0AEY5)

Organism: Escherichia coli K-12 MG1655
EC: 1.6.5.10
General function: Involved in coenzyme binding
Specific function: Specific function unknown

## Reactions
Hydrogen ion + Menaquinone 8 + NADPH => Menaquinol 8 + NADP

## Metabolites
2-Demethylmenaquinol 8; 2-Demethylmenaquinone 8; Hydrogen ion; Menaquinol 8; NADP; NADPH; Ubiquinol-8; Ubiquinone-8

## Gene Ontology
Function: binding; catalytic activity; coenzyme binding; cofactor binding; electron carrier activity; oxidoreductase activity

## References
PMID 9278503, PMID 7568050, PMID 16738553